Riboflavin biosynthesis in Bordetella pertussis (strain Tohama I / ATCC BAA-589 / NCTC 13251)

Class: Cofactor biosynthesis

Sub-pathway: 2-hydroxy-3-oxobutyl phosphate from D-ribulose 5-phosphate
Step 1 of 1: 3,4-dihydroxy-2-butanone 4-phosphate synthase, gene ribB (BP0471), UniProt Q7VSF4, EC 4.1.99.12
  D-ribulose 5-phosphate = (2S)-2-hydroxy-3-oxobutyl phosphate + formate + H(+) [RHEA:18457]
  Cofactors: Mg(2+), Mn(2+)
  Evidence for the pathway: by sequence model

Sub-pathway: riboflavin from 2-hydroxy-3-oxobutyl phosphate and 5-amino-6-(D-ribitylamino)uracil
Step 1 of 2: 6,7-dimethyl-8-ribityllumazine synthase, gene ribH (BP3485), UniProt Q7VTN4, EC 2.5.1.78
  (2S)-2-hydroxy-3-oxobutyl phosphate + 5-amino-6-(D-ribitylamino)uracil = 6,7-dimethyl-8-(1-D-ribityl)lumazine + phosphate + 2 H2O + H(+) [RHEA:26152]
  Evidence for the pathway: by sequence model
